bimekizumab
Type: antibody, approved drug

Targets:
1. IL-17A (antibody, binding, selective; pKd 10.7; human)
2. IL-17F (antibody, binding, selective; human)